One lipid class (a kind of Hexosyl ceramide), from SwissLipids.
SMILES: CCCCCCCCC\C=C\[C@@H](O)[C@H](CO[C@@H]1O[C@H](CO)[C@@H](O)[C@H](O)[C@H]1O)NC([*])=O

The entry described above is Glucosyl ceramide (d14:1(4E)).